# APOH
Organism: Homo sapiens
Identifier: P02749
Protein name: Beta-2-glycoprotein 1

Regulation collected from pathway and interaction resources:
1. F10 (Coagulation factor X) inhibits APOH [HINT, HPRD, SIGNOR; PMID 8460120, 9058203, 9596664]
2. PLG (Plasminogen) inhibits APOH [HINT, HPRD, SIGNOR; PMID 16480936, 8460120, 9596664]
3. HNF1A (Hepatocyte nuclear factor 1-alpha) induces transcription of APOH [ExTRI, GEREDB, HOCOMOCO, NTNU.Curated, TFactS, DoRothEA confidence A; PMID 14984368, 17854747]
4. Cleavage at Lys336 by PLG [SIGNOR; PMID 9596664]; F10 [SIGNOR; PMID 9596664]
5. Binding partners, no direction known: APOH [HINT, Lit-BM-17; PMID 18822289, 21179511, 19805618]; LDLR [DIP, HINT, IntAct; PMID 20223219]; LPA [HPRD, MPPI; PMID 9269765]; LRP2 [HPRD, SPIKE; PMID 9727058, 16713569]

Intercellular roles and location: ecm, extracellular, intracellular, secreted